MNXR202531: reaction in the MetaNetX namespace

Reaction: NADH (MNXM10) + H(+) (MNXM1) + NH4(+) (MNXM729302) + propanal (MNXM821) = propylamine (MNXM78246) + NAD(+) (MNXM8) + H2O (WATER)
Mass and charge balanced.
Compounds:
- NADH (MNXM10; chebi:57945), C21H27N7O14P2, charge -2, SMILES NC(=O)C1=CN([C@@H]2O[C@H](COP(=O)([O-])OP(=O)([O-])OC[C@H]3O[C@@H](N4C=NC5=C4N=CN=C5N)[C@H](O)[C@@H]3O)[C@@H](O)[C@H]2O)C=CC1
- H(+) (MNXM1; mnx:PROTON), H, charge 1, SMILES [H+]
- NH4(+) (MNXM729302; chebi:28938), H4N, charge 1, SMILES [H][N+]([H])([H])[H]
- propanal (MNXM821; chebi:17153), C3H6O, charge 0, SMILES CCC=O
- propylamine (MNXM78246; chebi:566825), C3H10N, charge 1, SMILES CCC[NH3+]
- NAD(+) (MNXM8; chebi:57540), C21H26N7O14P2, charge -1, SMILES NC(=O)C1=CC=C[N+]([C@@H]2O[C@H](COP(=O)([O-])OP(=O)([O-])OC[C@H]3O[C@@H](N4C=NC5=C4N=CN=C5N)[C@H](O)[C@@H]3O)[C@@H](O)[C@H]2O)=C1
- H2O (WATER; mnx:WATER), H2O, charge 0, SMILES [H]O[H]

The same reaction in each source database:
- Rhea 76839: propylamine + NAD(+) + H2O = propanal + NH4(+) + NADH + H(+)
